# Aminopyrrolnitrin + 2 NADPH + 2 Oxygen + 2 H+ <=> Pyrrolnitrin + 2 NADP+ + 2 H2O
KEGG reaction R11107

Equation
Aminopyrrolnitrin + 2 NADPH + 2 Oxygen + 2 H+ <=> Pyrrolnitrin + 2 NADP+ + 2 H2O

Compounds
  H2O (C00001, H2O)
  NADPH (C00005, C21H30N7O17P3)
  NADP+ (C00006, C21H29N7O17P3)
  Oxygen (C00007, O2)
  H+ (C00080, H)
  Pyrrolnitrin (C12491, C10H6Cl2N2O2)
  Aminopyrrolnitrin (C21109, C10H8Cl2N2)

Substrate-product pairs
  NADPH / NADP+ (RC00001)
  Pyrrolnitrin / Aminopyrrolnitrin (RC01333)

Pathways
  Staurosporine biosynthesis (map00404)
  Metabolic pathways (map01100)
  Biosynthesis of secondary metabolites (map01110)

Modules
  Pyrrolnitrin biosynthesis, tryptophan => pyrrolnitrin (M00790)

Enzymes
  (EC 1.14.13.-)

Orthologs
  aminopyrrolnitrin oxygenase (prnD, K19982)

Comment
  three-step reaction (monooxygenation, dehydrogenation and monooxygenation again)
  incomplete reaction (unidentified acceptor in dehydrogenation)

References
  Lee JK et al. Probing the substrate specificity of aminopyrrolnitrin oxygenase (PrnD) by mutational analysis. J Bacteriol 188:6179-83 (2006) PMID:16923884
  Lee J and Zhao H. Mechanistic studies on the conversion of arylamines into arylnitro compounds by aminopyrrolnitrin oxygenase: identification of intermediates and kinetic studies. Angew Chem Int Ed Engl 45:622-5 (2006) PMID:16342311
